Illustrates the apoptosis mechanisms triggered by DHA
The Involvement of Polyunsaturated Fatty Acids in Apoptosis Mechanisms and Their Implications in Cancer. Mayra Montecillo-Aguado, et al. Int J Mol Sci. 2023 Jul;24(14). PMC10380946, F4

Illustrates the apoptosis mechanisms triggered by DHA. (A) DHA induces modifications in the plasma membrane environment through various pathways. (1) It increases the expression of SDC-1 via PPARγ, (2) inhibits the Akt-mTOR axis by upregulating PPARγ and PTEN, downregulates the Akt/NFκB cell survival axis, (3) EGFR/STAT3/cyclin D1/survivin and (4) NF-κB/IκBα/cyclin D1/survivin pathways, (5) activates the ERK/JNK/p38 axis, stimulates AMPK, and downregulates the PI3K/Akt pathway. (6) EPA also leads to increased ROS production, activates the PI3K/Akt/Nrf2 signaling pathway, and induces the expression of OSGIN1. The downregulation of antioxidant enzymes such as CAT, GSH, and SOD contributes to the accumulation of intracellular ROS. Furthermore, (7) EPA activates ER stress through the expression of XBP1, PERK, ATF4, ATF6, and phosphorylated EIF2a. These events collectively induce intrinsic apoptosis by triggering the depolarization of the mitochondrial membrane. (8) This is achieved through the downregulation of Bcl-xL and Bcl-2, upregulation of Bax and Bcl-xS, and dimerization of Bax and Bak (9) Consequently, MOMP occurs, leading to the release of Smac/Diablo and cytochrome c from the mitochondria. Activated caspase-9 and -3/7 further execute apoptosis by cleaving PARP and forming DNA adducts. DHA downregulates XIAP, cIAP1, and survivin. (B) On the other hand, (10) DHA triggers the extrinsic pathway of apoptosis by increasing the expression of death receptors such as TRAIL, TNFR, DR4, and FAS. Subsequently, (11) DHA activates FADD and downregulates FLIP. Moreover, DHA sensitizes the apoptotic response to death ligands such as TNF-α, FAS antibody, and TRAIL. Additionally, (12) DHA induces nuclear accumulation of Foxo3a, which binds to the miR-21 promoter, leading to its transcriptional repression and increased TNFα mRNA levels. These events ultimately activate caspase 8 and executioner caspases, promoting apoptosis. (C) (13) Both EPA and DHA demonstrate crosstalk between the intrinsic and extrinsic apoptotic pathways through tBid. These findings highlight the multifaceted apoptotic mechanisms induced by DHA, involving both direct and indirect pathways, and emphasize its potential as a safe and effective option for cancer treatment. DHA: Docosahexaenoic acid. SDC-1: Syndecan-1. PPARγ: Peroxisome proliferator-activated receptor-gamma. Akt: Protein kinase B. mTOR: Mammalian target of rapamycin. PTEN: Phosphatase and tensin homolog. NFκB: Nuclear factor κB. EGFR: Epidermal growth factor receptor. STAT3: Signal transducer and activator of transcription 3. IκBα: Nuclear factor of kappa light polypeptide gene enhancer in B-cells inhibitor, alpha. ERK: Extracellular signal-regulated kinase. JNK: c-Jun N-terminal kinase. AMPK: AMP-activated protein kinase. PI3K: Phosphoinositide 3-kinase. ROS: Reactive oxygen species. Nrf2: Nuclear factor erythroid 2-related factor 2. OSGIN1: Oxidative stress-induced growth inhibitor 1. CAT: Catalase. GSH: Glutathione. SOD: Superoxide dismutase. ER: Endoplasmic reticulum. XBP1: X-box-binding protein 1. PERK: Protein kinase R-like endoplasmic reticulum kinase. ATF4: Activating Transcription Factor 4. ATF6: Activating Transcription Factor 6. EIF2a: Eukaryotic translation initiation factor 2A. Bcl-xL: B-cell lymphoma-extra-large. Bcl-2: B-cell lymphoma 2. Bax: Bcl-2 Associated X-protein. Bcl-xS: Bcl-2 homologous short isoform. Bak: Bcl-2 homologous antagonist/killer. MOMP: Mitochondrial outer membrane permeabilization. DNA: Deoxyribonucleic acid. XIAP: X-linked inhibitor of apoptosis protein. cIAP1: Cellular inhibitor of apoptosis protein 1. TRAIL: TNF-related apoptosis inducing ligand. TNFR: Epidermal growth factor receptor. DR4: Death receptor 4. FAS: Fas cell surface death receptor. FADD: FAS-associated death domain protein. FLIP: FLICE inhibitory protein. TNF-α: Tumor necrosis factor-alpha. Foxo3a: Forkhead transcription factor O subfamily member 3a. miR-21: MicroRNA 21. mRNA: Messenger ribonucleic acid. tBid: Truncated form of Bid

Possible Homo sapiens genes, matched automatically to the figure's text: FAS, FADD, TNF, TRADD, EGFR, CAT, MTOR, BAD, BID, APAF1, OSGIN1, STAT3, XBP1, ATF6, ATF4, XIAP, EIF2A, SDC1, PTEN, TLR4
